Automatic matches of the figure's words to Mus musculus gene names (unchecked): Hif1a, Hey1, Rbpj, 106821731

Caption: Hypoxia can activate notch, and androgen-dependent gene expression. Hypoxia increases the expression of notch ligands and triggers the notch signalling pathway (1). HIF-1α is recruited to notch-responsive promoters and induces expression of the notch target genes HES1 and HEY1. PSA expression can be induced by hypoxia owing to the presence of a hypoxia-responsive region in the human PSA promoter (2). Hey-1 competes with AF-1 to repress transcription of androgen-dependent gene expression (3). Hey-1 and HIF-1α might, therefore, compete to maintain androgen-dependent gene expression. Abbreviations: ARE, androgen responsive element; NED, notch extracellular domain; NICD, notch intracellular domain; RBPJ, recombining binding protein suppressor of hairless.
Paper: Hypoxia, notch signalling, and prostate cancer. Laure Marignol, et al. Nat Rev Urol. ;10(7):405-413. PMC5240418, F2
Pathway figure: Hypoxia can activate notch, and androgen-dependent gene expression
